Relations of Homo sapiens RNASEH2A in Comparative Toxicogenomics Database, through Pathway Commons
Gene-to-gene relations here were derived automatically, often by joining two papers through a shared chemical. They need not mean that one gene acts on the other.

RNASEH2A has its state changed by AQP7 [PMID 11972053, 32406909]; AQP9 [PMID 11972053, 19341753, 32406909]; AS3MT [PMID 28537708, 32406909]; CTSL [PMID 23968587, 32406909]; GSTO1 [PMID 16930657, 32406909]; PNP [PMID 12928150, 19248796, 32406909]; SLCO1B1 [PMID 16479312, 32406909].
RNASEH2A is affected by (-)-epigallocatechin 3-gallate [PMID 22079256]; 17beta-estradiol [PMID 19167446]; 2,3-dimethoxynaphthalene-1,4-dione [PMID 17547211]; Arsenic Trioxide [PMID 17547211]; CGP 52608 [PMID 28238834]; Copper [PMID 20971185]; Dasatinib [PMID 20579391]; Enterolactone [PMID 19167446]; Mercury [PMID 16823088, 17547211]; Resveratrol [PMID 19167446]; acrylamide [PMID 32763439]; aflatoxin B1 [PMID 20106945, 30157460]; all-trans-retinoic acid [PMID 33167477]; antimony(0) [PMID 17547211]; arsenite(3-) [PMID 32406909]; benzo[a]pyrene [PMID 27901495, 32234424, 33411230]; benzo[a]pyrene diol epoxide I [PMID 20382639]; bisphenol A [PMID 21786754, 25181051, 29275510, 30816183, 30903817, 32528016 and 1 more]; cadmium atom [PMID 35301059]; calcitriol [PMID 21592394]; cannabidiol [PMID 36519830]; chromium atom [PMID 17547211]; cisplatin [PMID 27594783]; cobalt dichloride [PMID 19320972, 19376846]; copper(II) sulfate [PMID 19549813].
RNASEH2A is affected by cosmetic [PMID 33325755]; coumestrol [PMID 19167446]; cyclosporin A [PMID 20106945, 21632981, 25064622, 25562108, 27989131]; dipotassium bis[mu-tartrato(4-)]diantimonate(2-) trihydrate [PMID 17547211]; flame retardant [PMID 33325755]; ivermectin [PMID 32959892]; lead(0) [PMID 28903495]; methyl methanesulfonate [PMID 23649840]; perfluorooctanoic acid [PMID 33325755]; phytoestrogen [PMID 33325755]; plasticiser [PMID 33325755]; potassium chromate [PMID 22079256]; potassium dichromate [PMID 17547211]; quercetin [PMID 21632981]; sunitinib [PMID 31533062]; tebufenpyrad [PMID 33512557]; testosterone [PMID 21592394]; thapsigargin [PMID 22378314]; troglitazone [PMID 19140230]; urethane [PMID 28818685]; valproic acid [PMID 29154799].
RNASEH2A is in a complex with G3BP1; RORA.